Pathway figure: Diagram of a signaling regulatory network that determines the AEC II differentiation phenotype
Paper: β-Catenin/Lin28/let-7 regulatory network determines type II alveolar epithelial stem cell differentiation phenotypes following thoracic irradiation. Xiaozhuan Liu, et al. J Radiat Res. 2021 Jan;62(1):119-132. PMC7779353, F10
Candidate Homo sapiens genes, from OCR of the figure and alias matching: CTNNB1, ACE, ACE2

Caption: Diagram of a signaling regulatory network that determines the AEC II differentiation phenotype. TGF-β1 promotes RILF via the induction of β-catenin to trigger AEC II transdifferentiation. After irradiation, TGF-β1 expression is induced. Subsequently, the suppression of E-cadherin and activation of β-catenin occur; as a result, Lin28 transcription is induced, which in turn, maintains AEC II stemness in order to promote injury repair by repressing let-7 via a mechanism that involves the mutual negative regulation of these molecules. On the other hand, significantly increased β-catenin expression is capable of inducing AEC II transdifferentiation by promoting the transcription of several profibrotic cytokine and factor genes. This is a fibrotic network. High levels of let-7 miRNAs are required for AEC II to AEC I differentiation. This pathway may occur during normal injury repair.
